Automatic matches of the figure's words to Homo sapiens gene names (unchecked): CDH1, CDH2, RAP1GAP

Caption: Rap1 promotes tumor progression via disruption of E-cadherin-mediated cell adhesion. Rap1 activation leads to the reduction in E-cadherin expression, resulting in the loss of epithelial cell–cell adhesive junctions and contact inhibition of proliferation. During the restoration of Rap1GAP expression in tumor cells, Rap1 will be inactivated and thus inhibiting tumor progression. ↑ indicates upregulation of the pathway while ↓ indicates downregulation of the pathway.
Paper: The Role of Ras-Associated Protein 1 (Rap1) in Cancer: Bad Actor or Good Player?. Chin-King Looi, et al. Biomedicines. 2020 Sep;8(9):334. PMC7555474, F5
Pathway figure: Rap1 promotes tumor progression via disruption of E-cadherin-mediated cell adhesion
